Two Possible Models Regarding the Role of CDT1 Proteins in Response to DNA Stress.(A) Downregulation of CDT1 upon DNA stress may be promoted by WEE1 and/or SOG1
Evidence for a Role of Arabidopsis CDT1 Proteins in Gametophyte Development and Maintenance of Genome Integrity. Séverine Domenichini, et al. Plant Cell. 2012 Jul;24(7):2779-2791. PMC3426114, Figure 9

Two Possible Models Regarding the Role of CDT1 Proteins in Response to DNA Stress.(A) Downregulation of CDT1 upon DNA stress may be promoted by WEE1 and/or SOG1. This would result in a delay in S-phase progression, but how this would induce endoreduplication remains unclear.(B) CDT1 proteins, possibly via their ability to form complexes with DNA polymerase ε, may be at the top of a signaling pathway that could regulate cell cycle progression and endoreduplication in parallel with the WEE1- and SOG1-dependent pathway.

Candidate Homo sapiens genes, from OCR of the figure and alias matching: CDT1, ATR, ATM, WEE1
